SynGO synapse annotation of Gabrb2
Organism: Rattus norvegicus
Type: Gene Ontology causal activity model
Rationale: GABA B2 subunit detection in Globus pallidus synapses. 11/9/2017 Pim - Literal: " At asymmetric synapses, the majority (85%) of the synapse-associated immunogold particles were located at the edges of the synapse (Fig. 5B), accounting for 34% and 51% for pre- and postsynaptic sites, respectively (Fig. 4B), with only 15% located in the main body (Fig. 5A). However, at symmetric synapses, most (89%) GABAB2 immunogold particles were localized in the main body of the synapses (Fig. 5C-E); 41% associated with the presynaptic membrane and 48% with the postsynaptic membrane (Fig. 4B)". Experimental description: p.341: Sprague-Dawley rats (Charles River, Margate, Kent; 200 -250 g) used in the present study were maintained on a 12 hour light/dark cycle with free access to food and water. Environmental conditions for housing of the rats, and all procedures performed on them, were in accordance with the Animals (Scientific Procedures) Act 1986 (UK) and in accordance with the European Communities Council Directive (80/609/EEC). All efforts were made to minimize the suffering of the animals. -- Highlighted 11 Aug 2017

Annotated activities:
1. activity of Gabrb2 [electron microscopy, immunodetection assay: PMID 15174078]
   occurs in: presynaptic active zone membrane (part of GABA-ergic synapse (part of globus pallidus)) [PMID 15174078]

Gene products: Gabrb2